# Phosphatidylcholine Biosynthesis PC(9D3/11M5) (SMP0030274, PW031156)

Organism: Homo sapiens
Category: Metabolite Pathway / Metabolic

## Summary
Phosphatidylcholines (PC) are a class of phospholipids that incorporate a phosphocholine headgroup into a diacylglycerol backbone. They are the most abundant phospholipid in eukaryotic cell membranes and has both structural and signalling roles. In eukaryotes, there exist two phosphatidylcholine biosynthesis pathways: the Kennedy pathway and the methylation pathway. The Kennedy pathway begins with the direct phosphorylation of free choline into phosphocholine followed by conversion into CDP-choline and subsequently phosphatidylcholine. It is the major synthesis route in animals. The methylation pathway involves the 3 successive methylations of phosphatidylethanolamine to form phosphatidylcholine. The first reaction of the Kennedy pathway involves the cytosol-localized enzyme choline/ethanolamine kinase catalyzing the conversion of choline into phosphocholine. Second, choline-phosphate cytidylyltransferase, localized to the endoplasmic reticulum membrane, catalyzes the conversion of phosphocholine to CDP-choline. Last, choline/ethanolaminephosphotransferase catalyzes phosphatidylcholine biosynthesis from CDP-choline. It requires either magnesium or manganese ions as cofactors. A parallel Kennedy pathway forms phosphatidylethanolamine from ethanolamine - the only difference being a different enzyme, ethanolamine-phosphate cytidylyltransferase, catalyzing the second step. Phosphatidylethanolamine is also synthesized from phosphatidylserine in the mitochondrial membrane by phosphatidylserine decarboxylase. Phosphatidylethanolamine funnels into the methylation pathway in which phosphatidylethanolamine N-methyltransferase (PEMT) then catalyzes three sequential N-methylation steps to convert phosphatidylethanolamine to phosphatidylcholine. PEMT uses S-adenosyl-L-methionine as a methyl donor.

## Reactions
1. PS(9D3/11M5) => Carbon dioxide + PE(9D3/11M5); enzyme: Phosphatidylserine decarboxylase proenzyme (PISD)
2. S-Adenosylmethionine + PE(9D3/11M5) => S-Adenosylhomocysteine + PE-NMe(9D3/11M5); enzyme: Phosphatidylethanolamine N-methyltransferase (PEMT)
3. PE-NMe(9D3/11M5) + S-Adenosylmethionine => PE-NMe2(9D3/11M5) + S-Adenosylhomocysteine; enzyme: Phosphatidylethanolamine N-methyltransferase (PEMT); EC 2.1.1.71
4. PE-NMe2(9D3/11M5) + S-Adenosylmethionine => S-Adenosylhomocysteine + PC(9D3/11M5); enzyme: Phosphatidylethanolamine N-methyltransferase (PEMT); EC 2.1.1.71
5. Ethanolamine + Adenosine triphosphate => Adenosine diphosphate + Hydrogen Ion + O-Phosphoethanolamine; enzyme: Choline kinase alpha (CHKA); EC 2.7.1.82
6. Cytidine triphosphate + O-Phosphoethanolamine => CDP-Ethanolamine + Pyrophosphate; enzyme: Ethanolamine-phosphate cytidylyltransferase (PCYT2); EC 2.7.7.14
7. CDP-Ethanolamine + DG(9D3/11M5/0:0) => Cytidine monophosphate + PE(9D3/11M5); enzyme: Choline/ethanolaminephosphotransferase 1 (CEPT1)
8. Choline + Adenosine triphosphate => Adenosine diphosphate + Phosphorylcholine; enzyme: Choline kinase alpha (CHKA)
9. Cytidine triphosphate + Phosphorylcholine => CDP-Choline + Pyrophosphate; enzyme: Choline-phosphate cytidylyltransferase A (PCYT1A); EC 2.7.7.15
10. DG(9D3/11M5/0:0) + CDP-Choline => Cytidine monophosphate + PC(9D3/11M5) + Hydrogen Ion; enzyme: Choline/ethanolaminephosphotransferase 1 (CEPT1)

## Proteins
Phosphatidylethanolamine N-methyltransferase (PEMT, Q9UBM1); Phosphatidylserine decarboxylase proenzyme (PISD, Q9UG56); Ethanolamine-phosphate cytidylyltransferase (PCYT2, Q99447); Choline/ethanolaminephosphotransferase 1 (CEPT1, Q9Y6K0); Choline kinase alpha (CHKA, P35790); Choline-phosphate cytidylyltransferase A (PCYT1A, P49585)

## Metabolites
Adenosine diphosphate; Adenosine triphosphate; CDP-Choline; CDP-Ethanolamine; Carbon dioxide; Choline; Cytidine monophosphate; Cytidine triphosphate; DG(9D3/11M5/0:0); Ethanolamine; Hydrogen Ion; O-Phosphoethanolamine; PC(9D3/11M5); PE(9D3/11M5); PE-NMe(9D3/11M5); PE-NMe2(9D3/11M5); PS(9D3/11M5); Phosphorylcholine; Pyrophosphate; S-Adenosylhomocysteine; S-Adenosylmethionine

## References
PMID 19915674, PMID 22791820, PMID 10893425, PMID 24387990, PMID 24387991, PMID 7918629, PMID 9083101, PMID 14702039